# NtrC - Moraxellaceae

Organism: Moraxellaceae
Source: RegPrecise 3
Regulator type: Transcription factor
Regulation mode: activator (repressor)
Genomes: Psychrobacter arcticum 273-4 (2 genes); Acinetobacter sp. ADP1 (13 genes); Psychrobacter sp. PRwf-1 (4 genes); Acinetobacter baumannii AB0057 (6 genes)
Most common sites: TGCACTTTTATAGTGCT, TGCGTCACATTGATGCA, TGCACCAAAATAATACT, TGCACCAATATGATGCT, TGATTGAATATGGTGCA, AGCATTAATTTTGATCA

Regulated gene orthologs, most conserved first:
- glnA (Glutamine synthetase type I (EC 6.3.1.2)): 4 of 4 genomes (Psyc_0975, ACIAD2458, PsycPRwf_1645, AB57_2783)
- ntrB (Nitrogen regulation protein ntrB (EC 2.7.3.-)): 3 of 4 genomes (ACIAD1369, PsycPRwf_1804, AB57_2323)
- ntrC (Nitrogen regulation protein NR(I)): 3 of 4 genomes (ACIAD1368, PsycPRwf_1805, AB57_2324)
- COG0733 (Predicted sodium dependent transporter): 2 of 4 genomes (Psyc_1525, PsycPRwf_1792)
- gltB (Glutamate synthase, large chain (EC 1.4.1.13)): 2 of 4 genomes (ACIAD3350, AB57_3640)
- gltD (Glutamate synthase, small chain (EC 1.4.1.13)): 2 of 4 genomes (ACIAD3349, AB57_3639)
- gdhA (NADP-specific glutamate dehydrogenase (EC 1.4.1.4)): 2 of 4 genomes (ACIAD1110, AB57_1107)
- rutR (Pyrimidine catabolism transcriptional regulator RutR, TetR family): 1 of 4 genomes (ACIAD0026)
- rutA (Pyrimidine oxygenase): 1 of 4 genomes (ACIAD0027)
- rutB (Peroxyureidoacrylate / ureidoacrylate amido hydrolase): 1 of 4 genomes (ACIAD0028)
- rutC (Aminoacrylate peracid reductase): 1 of 4 genomes (ACIAD0029)
- rutF (Flavin reductase): 1 of 4 genomes (ACIAD0030)
- rutG (Uracil permease): 1 of 4 genomes (ACIAD0031)
- rutE2 (3-hydroxy propionic acid dehydrogenase): 1 of 4 genomes (ACIAD0032)

Biological process: Nitrogen assimilation
Effector: Phosphorylated NtrB, signal histidine kinase
Regulator family: Fis
